Otof (MGI:MGI:1891247)
Organism: Mus musculus
Type: Gene Ontology causal activity model

Annotated activities:
- Otof has AP-2 adaptor complex binding [PMID 23719817]
- Otof acts causally upstream of or within sensory perception of sound (occurs in auditory hair cell) [PMID 27458190]
- Otof acts causally upstream of or within synaptic vesicle exocytosis (occurs in cochlear inner hair cell) [PMID 25609709]
- Otof acts causally upstream of or within startle response (occurs in auditory hair cell) [PMID 27458190]
Other statements:
- Otof (located in endoplasmic reticulum) [PMID 27458190]
- Otof (located in presynaptic active zone membrane (part of cochlear inner hair cell)) [PMID 25609709]